Organism: Arabidopsis thaliana

Ligands in cell-cell communication lists:
MC9: listed by PlantPhoneDB; from BIOGRID

Receptor: HA1